sodium bisulfide
Homo sapiens, Comparative Toxicogenomics Database, MeSH C025451

Sodium bisulfide results in decreased expression of protein:
- ALDH1A1 (PMID 34242567)
- CLDN5 (PMID 32404561)
- SOX2 (PMID 33751676)

Sodium bisulfide results in increased expression of mRNA:
- MMP2, MMP9 (PMID 24722316)
- IL1B (PMID 31843631)

Sodium bisulfide results in increased expression of protein:
- MMP2, MMP9 (PMID 24722316)
- NOS3 (PMID 24971375)

Sodium bisulfide results in increased phosphorylation of protein:
- MAPK1, MAPK3 (PMID 22005276)

Sodium bisulfide results in increased activity of protein:
- ROCK1, ROCK2 (PMID 23479079)

Sodium bisulfide results in decreased expression of mRNA:
- ALDH1A1 (PMID 34242567)

Sodium bisulfide results in decreased phosphorylation of protein:
- FOXO1 (PMID 32404561)

Sodium bisulfide results in increased expression of protein modified form:
- NOS3 (PMID 24971375)

Interactions in context:
- [sodium bisulfide results in increased abundance of Hydrogen Sulfide] inhibits the reaction [beryllium sulfate results in increased expression of ACSL4 mRNA] (PMID 36843388)
- sodium bisulfide inhibits the reaction [nickel chloride results in increased expression of ACTA2 mRNA] (PMID 30055191)
- sodium bisulfide inhibits the reaction [nickel chloride results in increased expression of ACTA2 protein] (PMID 30055191)
- sodium bisulfide inhibits the reaction [TGFB1 protein results in increased expression of ACTA2 mRNA] (PMID 30055191)
- sodium bisulfide inhibits the reaction [TGFB1 protein results in increased expression of ACTA2 protein] (PMID 30055191)
- sodium bisulfide inhibits the reaction [Galactose results in increased expression of AOX1 mRNA] (PMID 23274001)
- sodium bisulfide inhibits the reaction [Galactose results in decreased expression of ATOX1 mRNA] (PMID 23274001)
- sodium bisulfide results in increased cleavage of and results in increased activity of CASP3 protein (PMID 23479079)
- sodium bisulfide inhibits the reaction [Paraquat results in decreased expression of CDH1 protein] (PMID 30265375)
- sodium bisulfide inhibits the reaction [Lipopolysaccharides results in decreased expression of CDH5 mRNA] (PMID 29128401)
- 2-(4-morpholinyl)-8-phenyl-4H-1-benzopyran-4-one inhibits the reaction [Dexamethasone inhibits the reaction [sodium bisulfide results in decreased expression of CLDN5 protein]] (PMID 32404561)
- Dexamethasone inhibits the reaction [sodium bisulfide results in decreased expression of CLDN5 protein] (PMID 32404561)
- Dexamethasone inhibits the reaction [[sodium bisulfide results in increased abundance of Hydrogen Sulfide] which results in decreased expression of CLDN5 protein] (PMID 28741371)
- [sodium bisulfide results in increased abundance of Hydrogen Sulfide] which results in decreased expression of CLDN5 protein (PMID 28741371)
- sodium bisulfide inhibits the reaction [nickel chloride inhibits the reaction [SP1 protein binds to CTH promoter]] (PMID 30055191)
- sodium bisulfide inhibits the reaction [cobaltous chloride results in increased secretion of CXCL8 protein] (PMID 21779360)
- sodium bisulfide inhibits the reaction [nickel chloride results in increased expression of FN1 mRNA] (PMID 30055191)
- sodium bisulfide inhibits the reaction [TGFB1 protein results in increased expression of FN1 mRNA] (PMID 30055191)
- 2-(4-morpholinyl)-8-phenyl-4H-1-benzopyran-4-one inhibits the reaction [Dexamethasone inhibits the reaction [sodium bisulfide results in decreased phosphorylation of FOXO1 protein]] (PMID 32404561)
- Dexamethasone inhibits the reaction [sodium bisulfide results in decreased phosphorylation of FOXO1 protein] (PMID 32404561)
- [sodium bisulfide results in increased abundance of Hydrogen Sulfide] inhibits the reaction [beryllium sulfate results in decreased expression of GPX4 mRNA] (PMID 36843388)
- sodium bisulfide inhibits the reaction [Galactose results in decreased expression of GSS mRNA] (PMID 23274001)
- sodium bisulfide inhibits the reaction [cobaltous chloride results in increased secretion of IL1B protein] (PMID 21779360)
- sodium bisulfide inhibits the reaction [Lipopolysaccharides results in increased expression of IL2 mRNA] (PMID 29128401)
- sodium bisulfide inhibits the reaction [Lipopolysaccharides results in increased expression of IL2 protein] (PMID 29128401)
- sodium bisulfide inhibits the reaction [Lipopolysaccharides results in increased expression of IL4 mRNA] (PMID 29128401)
- sodium bisulfide inhibits the reaction [Lipopolysaccharides results in increased expression of IL4 protein] (PMID 29128401)
- sodium bisulfide inhibits the reaction [cobaltous chloride results in increased secretion of IL6 protein] (PMID 21779360)
- sodium bisulfide inhibits the reaction [Lipopolysaccharides promotes the reaction [RELA protein binds to IL6 promoter]] (PMID 29128401)
- sodium bisulfide inhibits the reaction [Lipopolysaccharides results in increased expression of IL6 mRNA] (PMID 29128401)
- sodium bisulfide inhibits the reaction [Lipopolysaccharides results in increased expression of IL6 protein] (PMID 29128401)
- Dexamethasone inhibits the reaction [sodium bisulfide results in increased expression of MMP2 mRNA] (PMID 24722316)
- Dexamethasone inhibits the reaction [sodium bisulfide results in increased expression of MMP2 protein] (PMID 24722316)
- Mifepristone inhibits the reaction [Dexamethasone inhibits the reaction [sodium bisulfide results in increased expression of MMP2 mRNA]] (PMID 24722316)
- Mifepristone inhibits the reaction [Dexamethasone inhibits the reaction [sodium bisulfide results in increased expression of MMP2 protein]] (PMID 24722316)
- Dexamethasone inhibits the reaction [sodium bisulfide results in increased expression of MMP9 mRNA] (PMID 24722316)
- Dexamethasone inhibits the reaction [sodium bisulfide results in increased expression of MMP9 protein] (PMID 24722316)
- Mifepristone inhibits the reaction [Dexamethasone inhibits the reaction [sodium bisulfide results in increased expression of MMP9 mRNA]] (PMID 24722316)
- Mifepristone inhibits the reaction [Dexamethasone inhibits the reaction [sodium bisulfide results in increased expression of MMP9 protein]] (PMID 24722316)
- sodium bisulfide results in increased cleavage of and results in increased activity of PARP1 protein (PMID 23479079)
- [sodium bisulfide results in increased abundance of Hydrogen Sulfide] which results in increased expression of POU5F1 mRNA (PMID 33180827)
- sodium bisulfide inhibits the reaction [cobaltous chloride affects the localization of PTGS2 protein] (PMID 21779360)
- sodium bisulfide inhibits the reaction [cobaltous chloride results in increased expression of PTGS2 protein] (PMID 21779360)
- [sodium bisulfide results in increased abundance of Hydrogen Sulfide] inhibits the reaction [beryllium sulfate results in increased expression of PTGS2 mRNA] (PMID 36843388)
- [sodium bisulfide results in increased abundance of Hydrogen Sulfide] inhibits the reaction [beryllium sulfate results in decreased expression of SLC7A11 mRNA] (PMID 36843388)
- sodium bisulfide inhibits the reaction [nickel chloride results in increased expression of SMAD1 protein] (PMID 30055191)
- sodium bisulfide inhibits the reaction [TGFB1 protein results in increased expression of SMAD1 protein] (PMID 30055191)
- sodium bisulfide inhibits the reaction [Paraquat results in increased phosphorylation of SMAD2 protein] (PMID 30265375)
- sodium bisulfide inhibits the reaction [Paraquat results in increased phosphorylation of SMAD3 protein] (PMID 30265375)
- sodium bisulfide inhibits the reaction [nickel chloride promotes the reaction [SP1 protein binds to TGFB1 promoter]] (PMID 30055191)
- sodium bisulfide inhibits the reaction [nickel chloride results in increased expression of TGFB1 protein] (PMID 30055191)
- sodium bisulfide inhibits the reaction [Paraquat results in increased expression of TGFB1 protein] (PMID 30265375)
- sodium bisulfide inhibits the reaction [Lipopolysaccharides results in increased expression of TNF protein] (PMID 29128401)
- sodium bisulfide inhibits the reaction [Galactose results in decreased expression of TXNRD1 mRNA] (PMID 23274001)
- sodium bisulfide inhibits the reaction [Lipopolysaccharides results in increased expression of VCAM1 protein] (PMID 29128401)
- sodium bisulfide inhibits the reaction [Paraquat results in increased expression of VIM protein] (PMID 30265375)

Effects on cell and tissue processes:
- 2-(4-morpholinyl)-8-phenyl-4H-1-benzopyran-4-one inhibits the reaction [Dexamethasone inhibits the reaction [sodium bisulfide results in decreased activation of protein kinase B activity]], in Lung, Microvessels, Endothelial Cells (PMID 32404561)
- Dexamethasone inhibits the reaction [sodium bisulfide results in decreased activation of protein kinase B activity], in Lung, Microvessels, Endothelial Cells (PMID 32404561)
- sodium bisulfide results in decreased activation of protein kinase B activity, in Lung, Microvessels, Endothelial Cells (PMID 32404561)
- sodium bisulfide results in increased bleb assembly, in Jurkat Cells (PMID 23479079)
- sodium bisulfide affects blood coagulation, in Plasma (PMID 24929049)
- sodium bisulfide inhibits the reaction [cobaltous chloride results in increased cell population proliferation], in Pulmonary Artery, Muscle, Smooth, Cells, Cultured (PMID 24337227)
- [sodium bisulfide results in increased abundance of Hydrogen Sulfide] inhibits the reaction [[beryllium sulfate affects cellular iron ion homeostasis] which results in increased abundance of Iron], in Bronchi, Epithelial Cells, Cell Line, Transformed (PMID 36843388)
- sodium bisulfide affects cellular response to toxic substance, in Jurkat Cells (PMID 23479079)
- sodium bisulfide inhibits the reaction [nickel chloride results in increased fibroblast activation], in Skin, Fibroblasts, Cells, Cultured (PMID 30055191)
- sodium bisulfide inhibits the reaction [cobaltous chloride affects glutathione metabolic process], in Skin, Keratinocytes, Cell Line (PMID 21779360)
- sodium bisulfide inhibits the reaction [[cobaltous chloride affects glutathione metabolic process] which results in decreased abundance of Glutathione], in Skin, Keratinocytes, Cell Line (PMID 21779360)
- sodium bisulfide results in increased hydrogen sulfide biosynthetic process, in Skin, Fibroblasts, Cells, Cultured (PMID 30055191)
- [sodium bisulfide results in increased hydrogen sulfide biosynthetic process] which results in increased abundance of Sulfhydryl Compounds, in Skin, Fibroblasts, Cells, Cultured (PMID 30055191)
- sodium bisulfide inhibits the reaction [Galactose results in increased lipid oxidation], in Neurons, Cell Line, Tumor (PMID 23274001)
- [sodium bisulfide results in increased abundance of Hydrogen Sulfide] inhibits the reaction [[beryllium sulfate results in increased lipid oxidation] which results in increased abundance of Malondialdehyde], in Bronchi, Epithelial Cells, Cell Line, Transformed (PMID 36843388)
- 2-(4-morpholinyl)-8-phenyl-4H-1-benzopyran-4-one inhibits the reaction [Dexamethasone inhibits the reaction [sodium bisulfide results in increased negative regulation of establishment of endothelial barrier]], in Lung, Microvessels, Endothelial Cells (PMID 32404561)
- Dexamethasone inhibits the reaction [sodium bisulfide results in increased negative regulation of establishment of endothelial barrier], in Lung, Microvessels, Endothelial Cells (PMID 32404561)
- sodium bisulfide results in increased negative regulation of establishment of endothelial barrier, in Lung, Microvessels, Endothelial Cells (PMID 32404561)
- sodium bisulfide affects positive regulation of apoptotic process, in Jurkat Cells (PMID 23479079)
- sodium bisulfide inhibits the reaction [cobaltous chloride results in increased positive regulation of cell death], in Skin, Keratinocytes, Cell Line (PMID 21779360)
- sodium bisulfide inhibits the reaction [Galactose results in increased positive regulation of cell death], in Neurons, Cell Line, Tumor (PMID 23274001)
- sodium bisulfide inhibits the reaction [nickel chloride results in increased positive regulation of cell migration], in Skin, Fibroblasts, Cells, Cultured (PMID 30055191)
- sodium bisulfide inhibits the reaction [Paraquat results in increased positive regulation of cell migration], in A549 Cells (PMID 30265375)
- sodium bisulfide inhibits the reaction [TGFB1 protein results in increased positive regulation of cell migration], in Skin, Fibroblasts, Cells, Cultured (PMID 30055191)
- sodium bisulfide inhibits the reaction [Lipopolysaccharides results in decreased positive regulation of cell population proliferation], in Human Umbilical Vein Endothelial Cells (PMID 29128401)
- sodium bisulfide inhibits the reaction [Galactose results in increased positive regulation of cellular senescence], in Neurons, Cell Line, Tumor (PMID 23274001)
- sodium bisulfide inhibits the reaction [Paraquat results in increased positive regulation of epithelial to mesenchymal transition], in A549 Cells (PMID 30265375)
- sodium bisulfide inhibits the reaction [Galactose results in decreased positive regulation of glutathione peroxidase activity], in Neurons, Cell Line, Tumor (PMID 23274001)
- sodium bisulfide promotes the reaction [Disulfiram results in increased positive regulation of hydrogen sulfide biosynthetic process], in Hep G2 Cells (PMID 34242567)
- sodium bisulfide results in increased positive regulation of hydrogen sulfide biosynthetic process, in Lung, Microvessels, Endothelial Cells (PMID 32404561)
- sodium bisulfide results in increased positive regulation of hydrogen sulfide biosynthetic process, in Thyroid Gland, Cell Line, Tumor (PMID 33751676)
- sodium bisulfide inhibits the reaction [Lipopolysaccharides results in increased positive regulation of NF-kappaB transcription factor activity], in Human Umbilical Vein Endothelial Cells (PMID 29128401)
- sodium bisulfide results in increased positive regulation of nitric oxide biosynthetic process, in Endothelial Cells, Cell Line (PMID 24971375)
- sodium bisulfide results in increased positive regulation of peptidyl-cysteine S-nitrosylation, in Endothelial Cells, Cell Line (PMID 24971375)
- sodium bisulfide inhibits the reaction [cobaltous chloride results in increased positive regulation of prostaglandin secretion], in Skin, Keratinocytes, Cell Line (PMID 21779360)
- sodium bisulfide inhibits the reaction [[cobaltous chloride results in increased positive regulation of prostaglandin secretion] which results in increased secretion of Dinoprostone], in Skin, Keratinocytes, Cell Line (PMID 21779360)
- sodium bisulfide inhibits the reaction [Lipopolysaccharides results in increased positive regulation of protein import into nucleus], in Human Umbilical Vein Endothelial Cells (PMID 29128401)
- sodium bisulfide inhibits the reaction [[Lipopolysaccharides results in increased positive regulation of protein import into nucleus] which affects the localization of RELA protein], in Human Umbilical Vein Endothelial Cells (PMID 29128401)
- sodium bisulfide inhibits the reaction [cobaltous chloride results in increased positive regulation of reactive oxygen species biosynthetic process], in Skin, Keratinocytes, Cell Line (PMID 21779360)
- sodium bisulfide inhibits the reaction [Galactose results in increased positive regulation of reactive oxygen species biosynthetic process], in Neurons, Cell Line, Tumor (PMID 23274001)
- sodium bisulfide inhibits the reaction [nickel chloride results in increased positive regulation of reactive oxygen species biosynthetic process], in Skin, Fibroblasts, Cells, Cultured (PMID 30055191)
- sodium bisulfide inhibits the reaction [Galactose results in decreased positive regulation of superoxide dismutase activity], in Neurons, Cell Line, Tumor (PMID 23274001)
- sodium bisulfide inhibits the reaction [Lipopolysaccharides results in increased positive regulation of vascular permeability], in Human Umbilical Vein Endothelial Cells (PMID 29128401)
- [sodium bisulfide results in increased abundance of Hydrogen Sulfide] affects the reaction [[beryllium sulfate affects reactive oxygen species metabolic process] which results in increased abundance of Reactive Oxygen Species], in Bronchi, Epithelial Cells, Cell Line, Transformed, Intracellular Space (PMID 36843388)
- sodium bisulfide results in increased regulation of Rho-dependent protein serine/threonine kinase activity, in Jurkat Cells (PMID 23479079)
- sodium bisulfide affects Rho protein signal transduction, in Jurkat Cells (PMID 23479079)
- sodium bisulfide inhibits the reaction [nickel chloride results in increased sulfur compound metabolic process], in Skin, Fibroblasts, Cells, Cultured (PMID 30055191)
- sodium bisulfide inhibits the reaction [[nickel chloride results in increased sulfur compound metabolic process] which results in decreased abundance of Sulfhydryl Compounds], in Skin, Fibroblasts, Cells, Cultured (PMID 30055191)
